A drug

[Properties]
  Formula: C14H24N2O7. 2HCl. 5H2O
  Exact mass: 494.1645
  Mol weight: 495.35

[Efficacy]
  Antibacterial, Protein biosynthesis inhibitor

[Targets]
  30S ribosomal subunit

[Pathways of the targets]
  Ribosome (ko03010)

[Class]
  Antibacterial
  DG01447  Aminoglycoside antibiotic

The drug described above: Spectinomycin hydrochloride (USP)
KEGG drug D00869
Also called: Spectinomycin hydrochloride hydrate (JP18); Trobicin (TN)

[Classification]
  Anatomical Therapeutic Chemical (ATC) classification > J ANTIINFECTIVES FOR SYSTEMIC USE > J01 ANTIBACTERIALS FOR SYSTEMIC USE > J01X OTHER ANTIBACTERIALS > J01XX Other antibacterials > J01XX04 Spectinomycin
  Therapeutic category of drugs in Japan > 6  Agents against pathologic organisms and parasites > 61  Antibiotics > 612  Acting mainly on gram-negative bacteria > 6129  Others
  Drug groups > Antibacterial > DG01447  Aminoglycoside antibiotic > DG00634  Spectinomycin
  Drug classes > Antibacterial > DG01447  Aminoglycoside antibiotic
  Antimicrobials > Antibacterials > Protein biosynthesis inhibitor > Aminoglycoside
  Drugs listed in the Japanese Pharmacopoeia > Chemicals

[Comment]
  Therapeutic category: 6129
  ATC code: J01XX04
  Chemical structure group: DG00634
  Product (DG00634): D00869<JP>

[Cross-references]
  CAS: 22189-32-8
  PubChem: 7847934
  LigandBox: D00869
